Adrenergic
Organism: Homo sapiens
Source: HPMR, subsubclass

Members (10):
ADRA1A, ADRA1B, ADRA1D, ADRA2A, ADRA2B, ADRA2C, ADRB1, ADRB2, ADRB3, GPR161